Possible Homo sapiens genes, matched automatically to the figure's text: ADIPOQ, ADIPOR2, ADIPOR1, APPL1, MT-CO2, IL4, IL18

Caption: A proposed models of adiponectin metabolic pathway and associated genes. HMW: High molecular weight; LMW: Low molecular weight AdipoR1: Adiponectin receptor 1; PPARγ: Peroxisome proliferator-activated receptor gamma; Glut4: Glucose transporter type 4; APPL1: Adaptor protein, phosphotyrosine interaction, pH domain and leucine zipper containing 1; Akt: Protein kinase B; COX2: Cyclooxygenase 2; AMPK: Adenosine monophosphate-activated protein kinase; PI3K: Phosphoinositide 3-kinase; NF-kβ: Nuclear factor kappa-light-chain-enhancer of activated B cells; TNFα: Tumor necrosis factor alpha; IL: Interleukin; p38 MAPK: p38 mitogen-activated protein kinase; HSP90: Heat shock protein 90; eNOS: Endothelial nitric oxide synthase; PEPCK: Phosphoenolpyruvate carboxykinase; NO: Nitric oxide; VCAM: Vascular cell adhesion protein; ICAM: Intercellular adhesion molecule.
Paper: Adiponectin: Probe of the molecular paradigm associating diabetes and obesity. Kakali Ghoshal, et al. World J Diabetes. 2015 Feb 15;6(1):151-166. PMC4317307, Figure 7
Pathway figure: Proposed models of adiponectin metabolic pathway and associated genes
